MNXR174756: monosaccharide-transporting ATPase

Reaction: beta-L-fucose (MNXM1106904) [side 1] + H(+) (MNXM1) [side 1] + ADP (MNXM40333) [side 1] + phosphate (MNXM9) [side 1] = beta-L-fucose (MNXM1106904) [side 2] + ATP (MNXM3) [side 1] + H2O (WATER) [side 1]
Mass and charge balanced. Transport between compartments.
EC numbers: 3.6.3.17 (Transferred entry: 7.5.2.8)

The same reaction in each source database:
- ModelSEED rxn18434 (monosaccharide-transporting ATPase; 3.6.3.17-RXN.ce.metaexp.CPD0-1107_CPD0-1107; ATP phosphohydrolase (monosaccharide-importing)): H2O [inside] + ATP [inside] + beta-L-fucopyranose [outside] = ADP [inside] + Phosphate [inside] + H+ [inside] + beta-L-fucopyranose [inside]
